Macrophages response to bacterial products in pyroptosis
From gum inflammation to oral cancers: pyroptosis as the molecular torchbearer in periodontitis-driven carcinogenesis. Shabnam Ghasemzadeh, et al. Discov Oncol. 2025 Dec;16(NA). PMC12401865, F4

Macrophages response to bacterial products in pyroptosis. When macrophages encounter bacterial products like LPS, they activate signaling pathways leading to inflammasome assembly and caspase-1 activation. This triggers cell swelling and pyroptosis, releasing pro-inflammatory cytokines and cellular contents. While aiding in pathogen clearance, this process can also contribute to tissue damage, especially in chronic conditions like periodontitis. Thus, bacterial products can activate NF-κB, promoting the expression of NLRP3 and pro-inflammatory cytokines, thus initiating pyroptosis, contributing to the immune response and tissue damage. Notably, macrophage response via pyroptosis is crucial for immune defense but may have detrimental effects in certain contexts. Further, pyroptosis in macrophages can promote inflammation and the pathogenesis of periodontitis

Automatic matches of the figure's words to Homo sapiens gene names (unchecked): GSDMD, NLRC4, NLRP3, PYCARD
Automatic matches of the figure's words to Mus musculus gene names (unchecked): Il1, Gsdmd, Nlrc4, Nlrp3, Pycard, Il1b
